RHEA:86695: (S)-lactate + ATP + CoA = (S)-lactoyl-CoA + AMP + diphosphate

Left side:
- (S)-lactate: CHEBI:16651; formula C3H5O3, charge -1; SMILES C[C@H](O)C(=O)[O-]
- ATP [ATP(4−)]: CHEBI:30616; formula C10H12N5O13P3, charge -4; SMILES Nc1ncnc2c1ncn2[C@@H]1O[C@H](COP(=O)([O-])OP(=O)([O-])OP(=O)([O-])[O-])[C@@H](O)[C@H]1O
- CoA [coenzyme A(4−)]: CHEBI:57287; formula C21H32N7O16P3S, charge -4; SMILES CC(C)(COP(=O)([O-])OP(=O)([O-])OC[C@H]1O[C@@H](n2cnc3c(N)ncnc32)[C@H](O)[C@@H]1OP(=O)([O-])[O-])[C@@H](O)C(=O)NCCC(=O)NCCS
Right side:
- (S)-lactoyl-CoA [(S)-lactoyl-CoA(4−)]: CHEBI:231528; formula C24H36N7O18P3S, charge -4; SMILES C[C@H](O)C(=O)SCCNC(=O)CCNC(=O)[C@H](O)C(C)(C)COP(=O)([O-])OP(=O)([O-])OC[C@H]1O[C@@H](n2cnc3c(N)ncnc32)[C@H](O)[C@@H]1OP(=O)([O-])[O-]
- AMP [adenosine 5'-monophosphate(2−)]: CHEBI:456215; formula C10H12N5O7P, charge -2; SMILES Nc1ncnc2c1ncn2[C@@H]1O[C@H](COP(=O)([O-])[O-])[C@@H](O)[C@H]1O
- diphosphate [diphosphate(3−)]: CHEBI:33019; formula HO7P2, charge -3; SMILES O=P([O-])([O-])OP(=O)([O-])O
Reaction SMILES (left to right): C[C@H](O)C(=O)[O-].NC1=NC=NC2=C1N=CN2[C@@H]1O[C@H](COP(=O)([O-])OP(=O)([O-])OP(=O)([O-])[O-])[C@@H](O)[C@H]1O.CC(C)(COP(=O)([O-])OP(=O)([O-])OC[C@H]1O[C@@H](N2C=NC3=C2N=CN=C3N)[C@H](O)[C@@H]1OP(=O)([O-])[O-])[C@@H](O)C(=O)NCCC(=O)NCCS>>C[C@H](O)C(=O)SCCNC(=O)CCNC(=O)[C@H](O)C(C)(C)COP(=O)([O-])OP(=O)([O-])OC[C@H]1O[C@@H](N2C=NC3=C2N=CN=C3N)[C@H](O)[C@@H]1OP(=O)([O-])[O-].NC1=NC=NC2=C1N=CN2[C@@H]1O[C@H](COP(=O)([O-])[O-])[C@@H](O)[C@H]1O.O=P([O-])([O-])OP(=O)([O-])O
Status: approved, chemically balanced.

Enzymes curated in Swiss-Prot (2 proteins, 2 organisms):
- Homo sapiens (Human): ACSS2, Acetyl-coenzyme A synthetase, cytoplasmic (Q9NR19; physiological direction left-to-right; experimental; PMID:39561764)
- Mus musculus (Mouse): Acss2, Acetyl-coenzyme A synthetase, cytoplasmic (Q9QXG4; physiological direction left-to-right; by similarity)

Literature: PMID:39561764
